Regulon: HutC regulon
Organism: Shewanella sediminis HAW-EB3
Source: RegPrecise 3
Regulator type: Transcription factor
Regulation mode: repressor
Size: 4 genes in 2 operons
Method: comparative genomics reconstruction; positions are relative to the first gene's start codon
Biological process: Histidine utilization
Effector: cis-Urocanic acid
Regulator family: GntR/Others
Regulator locus tag: Ssed_4448
Regulog: HutC - Shewanellaceae

Regulated operons:
Operon hutC-hutU-hutH
  Sites: CAACTTGTATTTACTTGTAT at -140 (score 5.4); TTACTTGTATATACAAGCTA at -130 (score 6.1)
  hutC (Ssed_4448): Histidine utilization repressor, GntR family
  hutU (Ssed_4447): Urocanate hydratase (EC 4.2.1.49)
  hutH (Ssed_4446): Histidine ammonia-lyase (EC 4.3.1.3)
Operon hutI
  Sites: TAGCTTGTATATACAAGTAA at -85 (score 6.5); ATACAAGTAAATACAAGTTG at -75 (score 4.6)
  hutI (Ssed_4449): Imidazolonepropionase (EC 3.5.2.7)
